Organism: Bacillus anthracis

Sub-pathway: S-adenosyl-L-methionine from L-methionine
Step 1 of 1: S-adenosylmethionine synthase, gene metK (BA_5017), UniProt Q81KI0, EC 2.5.1.6
  L-methionine + ATP + H2O = S-adenosyl-L-methionine + phosphate + diphosphate [RHEA:21080]
  Cofactors: Mg(2+), K(+)
  Location: Cytoplasm
  Evidence for the pathway: by sequence model

Pathway: S-adenosyl-L-methionine biosynthesis (amino-acid biosynthesis) in Bacillus anthracis.
